Organism: Mus musculus
Source: miRTarBase
Content: experimentally tested microRNA to target interactions; genes are those of the organism named

Repressed targets with strong evidence (8):
- Stat3 (signal transducer and activator of transcription 3): Luciferase reporter assay, Western blotting, qRT-PCR, in vitro cullelar assays, Immunofluorescence, Flow cytometry, ELISA (site CUUUGGGCAAUCUGGGCACUUUU); PMID 36157880
- Hipk3 (homeodomain interacting protein kinase 3): Luciferase reporter assay, Reporter assay (site UAUCUGUCACAGCACAGCAUUUUA); PMID 17575136
- Mfn2 (mitofusin 2): Luciferase reporter assay, Western blotting, qRT-PCR; PMID 32160705
- Arid4b (AT-rich interaction domain 4B): Luciferase reporter assay, Reporter assay;Other (site AGCAGGACUUGCUAGAGCACUUUG, UGACUUGGCACUUAAGUGCACUUUU); PMID 17575136
- Mylip (myosin regulatory light chain interacting protein): Luciferase reporter assay, Reporter assay;Other (site CACCCCCACUUGGGCAUUUUG); PMID 17575136
- Hif1a (hypoxia inducible factor 1, alpha subunit): Luciferase reporter assay, Western blot, Reporter assay;qRT-PCR;Other; Luciferase reporter assay, Western blot, Reporter assay;qRT-PCR;Other, Microarray, qRT-PCR; PMID 19893619, 24792245
- Vegfa (vascular endothelial growth factor A): Luciferase reporter assay, Western blot, Reporter assay;qRT-PCR;Other; Luciferase reporter assay, Western blot, Reporter assay;qRT-PCR;Other, Microarray, qRT-PCR; PMID 19893619, 24792245
- Zfp148 (zinc finger protein 148): Immunofluorescence, Immunohistochemistry, Luciferase reporter assay, qRT-PCR, Western blot; PMID 28247213

Weak evidence from HITS-CLIP, PMID 21258322 (3):
Fam227a Ubxn2a Il10rb

Weak evidence from HITS-CLIP, PMID 23142080 (9):
- Ptp4a2 (protein tyrosine phosphatase 4a2)
- Cd28 (CD28 antigen)
- Mef2c (myocyte enhancer factor 2C)
- Timp2 (tissue inhibitor of metalloproteinase 2)
- Morf4l1 (mortality factor 4 like 1)
- Larp1 (La ribonucleoprotein 1, translational regulator)
- Ago4 (argonaute RISC catalytic subunit 4)
- Mctp2 (multiple C2 domains, transmembrane 2)
- Fgfr1op2 (FGFR1 oncogene partner 2)

Weak evidence from HITS-CLIP, PMID 23597149 (2):
Pcdh10, Ppp1r3b

Weak evidence from HITS-CLIP, PMID 25083871 (7):
Id1 Kdm2a Nedd4l Neurl1b Pdp2 St8sia3 Zbtb41

microRNA: mmu-miR-20b-5p
